Text mining of the figure suggests these Homo sapiens genes: CDH2, EGF, CDH1

Caption: The Mechanisms of Epithelial-Mesenchymal Transition. The process of inducing EMT involves a variety of extracellular signaling molecules, intracellular proteins, and the miRNA group, including Transforming Growth Factor-beta (TGF-β), Wnt, Epidermal Growth Factor (EGF), integrins, Notch, and the associated kinase RIK. These components trigger a signaling cascade upon binding to specific receptors situated on the cell membrane. Crucial steps in this signaling pathway encompass the activation of diverse downstream proteins, which subsequently modulate the activity of particular transcription factors. Upon activation, transcription factors such as Snail, Slug, Twist, and members of the ZEB family prompt the reduction in cell surface adhesion molecules like E-cadherin, ZO-1, claudins, and occludin. This change leads to the disruption of tight intercellular junctions and diminished cell adhesion. Concurrently, the transcription factors also stimulate the elevation of mesenchymal markers such as N-cadherin and vimentin, thereby facilitating the acquisition of mesenchymal traits by the cells
Paper: Research progress of epithelial-mesenchymal transformation-related transcription factors in peritoneal metastases. Lei Wang, et al. J Cancer. 2024;15(16). PMC11375557, F1
Pathway figure: Mechanisms of Epithelial-Mesenchymal Transition
